Compound: Corticosterone
KEGG compound C02140
Also called: 11beta,21-Dihydroxy-4-pregnene-3,20-dione; Kendall's compound B; Reichstein's substance H

## Properties
  Formula: C21H30O4
  Exact mass: 346.2144
  Mol weight: 346.46

## Reactions
  Corticosterone + 2 Reduced adrenal ferredoxin + Oxygen + 2 H+ <=> 18-Hydroxycorticosterone + 2 Oxidized adrenal ferredoxin + H2O (R03262, EC 1.14.15.4, 1.14.15.5)
  Corticosterone + NAD+ <=> 11-Dehydrocorticosterone + NADH + H+ (R03847, EC 1.1.1.-)
  Corticosterone + NADP+ <=> 11-Dehydrocorticosterone + NADPH + H+ (R03848, EC 1.1.1.146)
  11beta-Hydroxyprogesterone + [Reduced NADPH---hemoprotein reductase] + Oxygen <=> Corticosterone + [Oxidized NADPH---hemoprotein reductase] + H2O (R03849, EC 1.14.14.16)
  11beta,21-Dihydroxy-5beta-pregnane-3,20-dione + NADP+ <=> Corticosterone + NADPH + H+ (R03850, EC 1.3.1.3)
  11-Deoxycorticosterone + 2 Reduced ferredoxin + Oxygen + 2 H+ <=> Corticosterone + 2 Oxidized ferredoxin + H2O (R03851, EC 1.14.15.4)

## Pathways
  Steroid hormone biosynthesis (map00140)
  Metabolic pathways (map01100)
  Regulation of lipolysis in adipocytes (map04923)
  Aldosterone synthesis and secretion (map04925)
  Prion disease (map05020)

## Modules
  C21-Steroid hormone biosynthesis, progesterone => corticosterone/aldosterone (M00108)

## Classification
  Compounds with biological roles > Steroids > 21-Carbon atoms > Pregnane derivatives
  Compounds with biological roles > Hormones and transmitters > Steroid hormones > Mineralocorticoids
  Lipids > ST  Sterol lipids > ST02 Steroids > ST0203 C21 steroids (gluco/mineralocorticoids, progestogins) and derivatives

## Cross-references
  CAS: 50-22-6
  PubChem: 5219
  ChEBI: 16827
  LIPIDMAPS: LMST02030186
  PDB-CCD: C0R[PDBj]
  J-GLOBAL: J5.239F
